Network: Nicotine/NNK to cAMP signaling pathway
KEGG network element N01346, Homo sapiens
Type: Env factor

Definition
(Nicotine,NNK) -> ADRB2 -> GNAS -> ADCY -> cAMP -> PKA

Steps
1. (Nicotine,NNK) ((Nicotine, 4-(N-Nitrosomethylamino)-1-(3-pyridyl)-1-butanone)) activates ADRB2.
2. ADRB2 activates GNAS.
3. GNAS activates ADCY (ADCY1, ADCY2, ADCY3, ADCY4, ADCY5, ADCY6, ADCY7, ADCY8, ADCY9).
4. ADCY leads to cAMP (3', 5'-Cyclic AMP).
5. cAMP activates PKA (PRKACA+PRKACB+PRKACG).

Perturbants
* C00745 (Nicotine)  Nicotine
* C16453 (NNK)  4-(N-Nitrosomethylamino)-1-(3-pyridyl)-1-butanone

Metabolites
* 3',5'-Cyclic AMP (C00575)

Genes
* ADRB2; adrenoceptor beta 2 (GeneID 154)
* GNAS; GNAS complex locus (GeneID 2778)
* ADCY1; adenylate cyclase 1 (GeneID 107)
* ADCY2; adenylate cyclase 2 (GeneID 108)
* ADCY3; adenylate cyclase 3 (GeneID 109)
* ADCY4; adenylate cyclase 4 (GeneID 196883)
* ADCY5; adenylate cyclase 5 (GeneID 111)
* ADCY6; adenylate cyclase 6 (GeneID 112)
* ADCY7; adenylate cyclase 7 (GeneID 113)
* ADCY8; adenylate cyclase 8 (GeneID 114)
* ADCY9; adenylate cyclase 9 (GeneID 115)
* PRKACA; protein kinase cAMP-activated catalytic subunit alpha (GeneID 5566)
* PRKACB; protein kinase cAMP-activated catalytic subunit beta (GeneID 5567)
* PRKACG; protein kinase cAMP-activated catalytic subunit gamma (GeneID 5568)

Network maps
* cAMP signaling (cancer) (nt06234)

Pathways
* Chemical carcinogenesis - receptor activation (hsa05207)

Diseases
* Non-small cell lung cancer (H00014)
* Small cell lung cancer (H00013)

References
* Wen J et al. Lung carcinoma signaling pathways activated by smoking. Chin J Cancer 30:551-8 (2011) doi:10.5732/cjc.011.10059
* Schaal C and Chellappan SP. Nicotine-mediated cell proliferation and tumor progression in smoking-related cancers. Mol Cancer Res 12:14-23 (2014) doi:10.1158/1541-7786.MCR-13-0541
* Schuller HM. Mechanisms of smoking-related lung and pancreatic adenocarcinoma development. Nat Rev Cancer 2:455-63 (2002) doi:10.1038/nrc824
